Itgad (MGI:MGI:3578624)
GO-CAM causal activity model. Organism: Mus musculus.

Annotated activities:
- Itgad acts causally upstream of or within activated T cell proliferation [mutant phenotype: PMID 15210787]